EC 4.1.99.14: spore photoproduct lyase

Other names: SP lyase
Class: Lyases (EC 4.-.-.-) > Carbon-carbon lyases (EC 4.1.-.-) > Other carbon-carbon lyases (EC 4.1.99.-)
Reaction catalysed:
- (5R)-5,6-dihydro-5-(thymidin-7-yl)thymidine in DNA = a thymidine dimer in DNA
Rhea reactions: (5R)-5,6-dihydro-5-(thymidin-7-yl)thymidine in DNA = a thymidine dimer in DNA (RHEA:56132)
Comments:
- This enzyme is a member of the 'AdoMet radical' (radical SAM) family.
- The enzyme binds a [4Fe-4S] cluster.
- The cluster is coordinated by 3 cysteines and an exchangeable SAM molecule.
- The 5'-deoxy-adenosine radical formed after electron transfer from the [4Fe-4S] cluster to the S-adenosyl-L-methionine, initiates the repair by abstracting the C-6 hydrogen of the spore photoproduct lesion.
- During the second part of the repair process the SAM molecule is regenerated.
Cofactors recorded on its proteins: [4Fe-4S] cluster (3), S-adenosyl-L-methionine (3)

Swiss-Prot proteins (3 in 3 organisms):
- Bacillus subtilis (strain 168): splB (P37956)
- Clostridium acetobutylicum (strain ATCC 824 / DSM 792 / JCM 1419 / IAM 19013 / LMG 5710 / NBRC 13948 / NRRL B-527 / VKM B-1787 / 2291 / W): splB (Q97L63)
- Geobacillus sp. (strain Y412MC61): splG (C9RZ55)
